Regulators of the amyloidogenic pathway in APP processing
The Potential Regulators of Amyloidogenic Pathway of APP Processing in Alzheimer’s Disease. Daria Krawczuk, et al. Biomedicines. 2025 Jul;13(7). PMC12292202, F2

Regulators of the amyloidogenic pathway in APP processing. APP is located within the lipid raft in the plasma membrane, proving that lipid rafts are a common environment for APP processing by BACE. Its activity is regulated by several factors. Decreased levels of furin, often accompanied by iron overload, stimulate the amyloidogenic pathway of APP processing by increasing the activity of BACE. Also, factors such as increased α-synuclein or HIF-1α expression due to hypoxia cause upregulation of BACE. Alcadeins act more indirectly, as these proteins exert neuroprotective functions by preventing cleavage by BACE, thus causing a shift from the amyloidogenic to non-amyloidogenic pathway. PrP, by binding with APP within lipid rafts, enhances the activity of BACE, thus promoting the amyloidogenic pathway
